Equation: 2-(1,2-epoxy-1,2-dihydrophenyl)acetyl-CoA = 2-oxepin-2(3H)-ylideneacetyl-CoA
Left side:
- 2-(1,2-epoxy-1,2-dihydrophenyl)acetyl-CoA [2-(1,2-epoxy-1,2-dihydrophenyl)acetyl-CoA(4−)]: CHEBI:63458; formula C29H38N7O18P3S, charge -4; SMILES CC(C)(COP(=O)([O-])OP(=O)([O-])OC[C@H]1O[C@@H](n2cnc3c(N)ncnc32)[C@H](O)[C@@H]1OP(=O)([O-])[O-])[C@@H](O)C(=O)NCCC(=O)NCCSC(=O)CC12C=CC=CC1O2
Right side:
- 2-oxepin-2(3H)-ylideneacetyl-CoA [2-oxepin-2(3H)-ylideneacetyl-CoA(4−)]: CHEBI:63252; formula C29H38N7O18P3S, charge -4; SMILES CC(C)(COP(=O)([O-])OP(=O)([O-])OC[C@H]1O[C@@H](n2cnc3c(N)ncnc32)[C@H](O)[C@@H]1OP(=O)([O-])[O-])[C@@H](O)C(=O)NCCC(=O)NCCSC(=O)/C=C1/CC=CC=CO1
Reaction SMILES (left to right): CC(C)(COP(=O)([O-])OP(=O)([O-])OC[C@H]1O[C@@H](N2C=NC3=C2N=CN=C3N)[C@H](O)[C@@H]1OP(=O)([O-])[O-])[C@@H](O)C(=O)NCCC(=O)NCCSC(=O)CC12C=CC=CC1O2>>CC(C)(COP(=O)([O-])OP(=O)([O-])OC[C@H]1O[C@@H](N2C=NC3=C2N=CN=C3N)[C@H](O)[C@@H]1OP(=O)([O-])[O-])[C@@H](O)C(=O)NCCC(=O)NCCSC(=O)/C=C1/CC=CC=CO1
Status: approved, chemically balanced.

Enzymes curated in Swiss-Prot (1 proteins, 1 organisms):
- Escherichia coli (strain K12): paaG (P77467)

Literature: PMID:12846838, PMID:20660314

Enzyme classification: EC 5.3.3.18, 2-(1,2-epoxy-1,2-dihydrophenyl)acetyl-CoA isomerase
Cross-references: EcoCyc RXN0-6510; MetaCyc RXN0-6510
Rhea entry RHEA:31843.
